alpha-D-Glc-(1->3)-alpha-D-Glc-(1->3)-alpha-D-Man-(1->2)-alpha-D-Man-(1->2)-alpha-D-Man-(1->3)-[alpha-D-Man-(1->2)-alpha-D-Man-(1->3)-[alpha-D-Man-(1->2)-alpha-D-Man-(1->6)]-alpha-D-Man-(1->6)]-beta-D-Man-(1->4)-beta-D-GlcNAc-(1->4)-D-GlcNAc(PP-Dol)(2-) (Homo sapiens): relations recorded in HumanCyc
The pairs below are inferred automatically from reactions and complexes. Any citations are for those, not for the pair itself.

alpha-D-Glc-(1->3)-alpha-D-Glc-(1->3)-alpha-D-Man-(1->2)-alpha-D-Man-(1->2)-alpha-D-Man-(1->3)-[alpha-D-Man-(1->2)-alpha-D-Man-(1->3)-[alpha-D-Man-(1->2)-alpha-D-Man-(1->6)]-alpha-D-Man-(1->6)]-beta-D-Man-(1->4)-beta-D-GlcNAc-(1->4)-D-GlcNAc(PP-Dol)(2-) is produced from dolichyl beta-D-glucosyl phosphate(1-).
alpha-D-Glc-(1->3)-alpha-D-Glc-(1->3)-alpha-D-Man-(1->2)-alpha-D-Man-(1->2)-alpha-D-Man-(1->3)-[alpha-D-Man-(1->2)-alpha-D-Man-(1->3)-[alpha-D-Man-(1->2)-alpha-D-Man-(1->6)]-alpha-D-Man-(1->6)]-beta-D-Man-(1->4)-beta-D-GlcNAc-(1->4)-D-GlcNAc(PP-Dol)(2-) is used to produce dolichyl phosphate.
alpha-D-Glc-(1->3)-alpha-D-Glc-(1->3)-alpha-D-Man-(1->2)-alpha-D-Man-(1->2)-alpha-D-Man-(1->3)-[alpha-D-Man-(1->2)-alpha-D-Man-(1->3)-[alpha-D-Man-(1->2)-alpha-D-Man-(1->6)]-alpha-D-Man-(1->6)]-beta-D-Man-(1->4)-beta-D-GlcNAc-(1->4)-D-GlcNAc(PP-Dol)(2-) reacts with dolichyl beta-D-glucosyl phosphate(1-).